# Human cytomegalovirus infection - Homo sapiens (human)
KEGG pathway hsa05163
Organism: Homo sapiens (human) (Eukaryotes > Animals > Mammals > Primates)
Class: Human Diseases > Infectious disease: viral

Human cytomegalovirus (HCMV) is an enveloped, double-stranded DNA virus that is a member of beta-herpesvirus family. HCMV is best known for causing significant morbidity and mortality in immunocompromised populations. As with other herpesviruses, HCMV gB and gH/gL envelope glycoproteins are essential for virus entry. HCMV gB could activate the PDGFRA, and induce activation of the oncogenic PI3-K/AKT pathway. Though it is unlikely that HCMV by itself can act as an oncogenic factor, HCMV may have an oncomodulatory role, to catalyze an oncogenic process that has already been initiated. US28, one of the four HCMV-encoded vGPCRs (US27, US28, UL33 and UL78), also has a specific role in the oncomodulatory properties. In addition, HCMV has developed numerous mechanisms for manipulating the host immune system. The virally encoded US2, US3, US6 and US11 gene products all interfere with major histocompatibility complex (MHC) class I antigen presentation. HCMV encodes several immediate early (IE) antiapoptotic proteins (IE1, IE2, vMIA and vICA). These proteins might avoid immune clearance of infected tumor cells by cytotoxic lymphocytes and NK cells.

## Interactions and regulation
* Key: -> activation, -| inhibition, => induced expression, =| repressed expression, --- binding, -+- dissociation, ..> indirect effect, -/- lost interaction, ... state change.
* PDGFRA -> PIK3CA group (PIK3CA, PIK3CB, PIK3CD, PIK3R1, PIK3R2, PIK3R3); GRB2
* GRB2 -> SOS1/SOS2
* SOS1/SOS2 -> HRAS/KRAS/NRAS
* HRAS/KRAS/NRAS -> RAF1
* RAF1 -> MAP2K1/MAP2K2 (phosphorylation)
* MAP2K1/MAP2K2 -> MAPK1/MAPK3 (phosphorylation)
* MAPK1/MAPK3 -> ELK1; SP1
* PIK3CA group -> Phosphatidylinositol-3,4,5-trisphosphate
* Phosphatidylinositol-3,4,5-trisphosphate -> AKT3/AKT1/AKT2
* AKT3/AKT1/AKT2 -> CHUK/IKBKB/IKBKG (phosphorylation)
* AKT3/AKT1/AKT2 -| the complex of TSC2 + TSC1
* the complex of TSC2 + TSC1 -| RHEB
* RHEB -> MTOR
* MTOR -| EIF4EBP1 (phosphorylation)
* MTOR -> RPS6KB1/RPS6KB2 (phosphorylation)
* CHUK/IKBKB/IKBKG -> NFKB1/RELA (indirect effect)
* EGFR -> GRB2
* EGFR -> PIK3CA group (indirect effect)
* TNF -> TNFRSF1A
* TNFRSF1A -> the complex of RIPK1 + TRADD + TRAF5 + TRAF2
* the complex of RIPK1 + TRADD + TRAF5 + TRAF2 -> CHUK/IKBKB/IKBKG
* CHUK/IKBKB/IKBKG phosphorylates NFKBIA
* NFKBIA -+- NFKB1/RELA
* NFKB1/RELA => CCL2; CCL5; CXCL8; IL6
* the complex of ITGAV + ITGB3 -> SRC
* SRC -> RAC1/RAC2/RAC3
* RAC1/RAC2/RAC3 -| RHOA
* CGAS -> Cyclic GMP-AMP
* Cyclic GMP-AMP -> STING1
* STING1 -> TBK1
* TBK1 -> IRF3 (phosphorylation)
* IRF3 => IFNA1 group (IFNA1, IFNA2, IFNA4, IFNA5, IFNA6, IFNA7, IFNA8, IFNA10, IFNA13, IFNA14, IFNA16, IFNA17, IFNA21); IFNB1
* IL1B -> IL1R1
* IL1R1 -> CHUK/IKBKB/IKBKG (indirect effect)
* GNB5 group (GNB5, GNB1, GNB2, GNB3, GNG3, GNG4, GNG5, GNG7, GNG10, GNG11, GNGT1, GNGT2, GNG13, GNG2, GNG12, GNB4, GNG8) -> PIK3CA group
* GNA11/GNAQ -> PLCB1 group (PLCB1, PLCB2, PLCB3, PLCB4)
* PLCB1 group -> D-myo-Inositol 1,4,5-trisphosphate; Diacylglycerol
* D-myo-Inositol 1,4,5-trisphosphate -> ITPR1/ITPR2/ITPR3
* Calcium cation -> CALML6 group (CALML6, CALML5, CALM1, CALM2, CALM3, CALML3, CALML4)
* CALML6 group --- PPP3CA group (PPP3CA, PPP3CB, PPP3CC, PPP3R1, PPP3R2)
* PPP3CA group -> NFATC1 group (NFATC1, NFATC2, NFATC3, NFATC4) (dephosphorylation)
* NFATC1 group => CXCL8; PTGS2
* PTGS2 -> Prostaglandin E2 (indirect effect)
* Prostaglandin E2 -> PTGER1 group (PTGER1, PTGER2, PTGER3, PTGER4)
* PTGER1 group -> GNAS; GNAI1 group (GNAI1, GNAI2, GNAI3, GNAO1); GNB5 group
* PIK3CA group -> AKT3/AKT1/AKT2 (indirect effect)
* AKT3/AKT1/AKT2 -| GSK3B
* GSK3B -| CTNNB1
* CTNNB1 => CCND1; MYC
* GNAI1 group -| ADCY1 group (ADCY1, ADCY2, ADCY3, ADCY5, ADCY6, ADCY7, ADCY8, ADCY9, ADCY4)
* ADCY1 group -> PRKACA/PRKACB/PRKACG (indirect effect)
* PRKACA/PRKACB/PRKACG -> CTNNB1 (indirect effect)
* GNAS -> ADCY1 group
* GNA13/GNA12 -> AKAP13 group (AKAP13, ARHGEF12, ARHGEF1, ARHGEF11)
* AKAP13 group -> RHOA
* RHOA -> ROCK1/ROCK2
* ROCK1/ROCK2 -> CTNNB1
* IL6 -> IL6R
* IL6R -> JAK1
* JAK1 -> STAT3
* STAT3 => CCND1; PTGS2; VEGFA
* GNB5 group -> PLCB1 group
* GNB5 group -> RHOA (indirect effect)
* RHOA -> MAP2K6 (indirect effect)
* MAP2K6 -> MAPK14 group (MAPK14, MAPK11, MAPK13, MAPK12)
* MAPK14 group -> CREB3 group (CREB3, CREB1, ATF2, ATF6B, CREB3L4, ATF4, CREB3L2, CREB3L3, CREB3L1, CREB5) (indirect effect)
* CXCL12 -> CXCR4
* CXCR4 -> GNB5 group
* PRKACA/PRKACB/PRKACG -> CREB3 group
* Calcium cation -> PRKCA/PRKCB/PRKCG
* PRKCA/PRKCB/PRKCG -> PTK2B (indirect effect)
* PTK2B -> the complex of PTK2 + CRK/CRKL + BCAR1 + PXN
* IL10RA/IL10RB -> JAK1
* the complex of TAP1/TAP2 + TAPBP --- the complex of PDIA3 + CALR
* the complex of PDIA3 + CALR --- HLA-A group (HLA-A, HLA-B, HLA-C, HLA-E, HLA-F, HLA-G)
* HLA-A group --- B2M
* CDKN2A -| MDM2
* MDM2 -| TP53
* TP53 => CDKN1A
* CDKN1A -| the complex of CDK4/CDK6 + CCND1
* the complex of CDK4/CDK6 + CCND1 phosphorylates RB1
* RB1 -+- E2F1/E2F2/E2F3
* CCL5 -> CCR1/CCR3/CCR5
* CDKN2A -| the complex of CDK4/CDK6 + CCND1
* TNFRSF1A --- TRADD
* TRADD -> FADD
* FADD -> CASP8
* CASP8 -> BID; CASP3
* BID -> BAX; BAK1
* BAK1 -> CYCS
* CYCS -> CASP9
* CASP9 -> CASP3
* BAX -> CYCS
* FASLG -> FAS
* FAS -> FADD

## Genes
* AKT3 (10000): AKT serine/threonine kinase 3 [K04456; EC 2.7.11.1]
* CDK4 (1019): cyclin dependent kinase 4 [K02089; EC 2.7.11.22]
* CDK6 (1021): cyclin dependent kinase 6 [K02091; EC 2.7.11.22]
* CDKN1A (1026): cyclin dependent kinase inhibitor 1A [K06625]
* CDKN2A (1029): cyclin dependent kinase inhibitor 2A [K06621]
* CREB3 (10488): cAMP responsive element binding protein 3 [K09048]
* GNA13 (10672): G protein subunit alpha 13 [K04639]
* GNB5 (10681): G protein subunit beta 5 [K04539]
* ADCY1 (107): adenylate cyclase 1 [K08041; EC 4.6.1.1]
* ADCY2 (108): adenylate cyclase 2 [K08042; EC 4.6.1.1]
* ADCY3 (109): adenylate cyclase 3 [K08043; EC 4.6.1.1]
* P3R3URF-PIK3R3 (110117499): P3R3URF-PIK3R3 readthrough [K02649]
* ADCY5 (111): adenylate cyclase 5 [K08045; EC 4.6.1.1]
* ADCY6 (112): adenylate cyclase 6 [K08046; EC 4.6.1.1]
* AKAP13 (11214): A-kinase anchoring protein 13 [K16529]
* ADCY7 (113): adenylate cyclase 7 [K08047; EC 4.6.1.1]
* ADCY8 (114): adenylate cyclase 8 [K08048; EC 4.6.1.1]
* CHUK (1147): component of inhibitor of nuclear factor kappa B kinase complex [K04467; EC 2.7.11.10]
* ADCY9 (115): adenylate cyclase 9 [K08049; EC 4.6.1.1]
* CGAS (115004): cyclic GMP-AMP synthase [K17834; EC 2.7.7.86]
* CCR1 (1230): C-C motif chemokine receptor 1 [K04176]
* CCR3 (1232): C-C motif chemokine receptor 3 [K04178]
* CCR5 (1234): C-C motif chemokine receptor 5 [K04180]
* CREB1 (1385): cAMP responsive element binding protein 1 [K05870]
* ATF2 (1386): activating transcription factor 2 [K04450]
* ATF6B (1388): activating transcription factor 6 beta [K09049]
* CRK (1398): CRK proto-oncogene, adaptor protein [K04438]
* CRKL (1399): CRK like proto-oncogene, adaptor protein [K04438]
* MAPK14 (1432): mitogen-activated protein kinase 14 [K04441; EC 2.7.11.24]
* CREB3L4 (148327): cAMP responsive element binding protein 3 like 4 [K09048]
* CTNNB1 (1499): catenin beta 1 [K02105]
* CALML6 (163688): calmodulin like 6 [K02183]
* E2F1 (1869): E2F transcription factor 1 [K06620, K17454]
* E2F2 (1870): E2F transcription factor 2 [K09389]
* E2F3 (1871): E2F transcription factor 3 [K06620]
* EGFR (1956): epidermal growth factor receptor [K04361; EC 2.7.10.1]
* ADCY4 (196883): adenylate cyclase 4 [K08044; EC 4.6.1.1]
* EIF4EBP1 (1978): eukaryotic translation initiation factor 4E binding protein 1 [K07205]
* ELK1 (2002): ETS transcription factor ELK1 [K04375]
* AKT1 (207): AKT serine/threonine kinase 1 [K04456; EC 2.7.11.1]
* AKT2 (208): AKT serine/threonine kinase 2 [K04456; EC 2.7.11.1]
* PTK2B (2185): protein tyrosine kinase 2 beta [K05871; EC 2.7.10.2]
* PLCB1 (23236): phospholipase C beta 1 [K05858; EC 3.1.4.11]
* ARHGEF12 (23365): Rho guanine nucleotide exchange factor 12 [K07532]
* MTOR (2475): mechanistic target of rapamycin kinase [K07203; EC 2.7.11.1]
* GNA11 (2767): G protein subunit alpha 11 [K04635]
* GNA12 (2768): G protein subunit alpha 12 [K04346]
* GNAI1 (2770): G protein subunit alpha i1 [K04630]
* GNAI2 (2771): G protein subunit alpha i2 [K04630]
* GNAI3 (2773): G protein subunit alpha i3 [K04630]
* GNAO1 (2775): G protein subunit alpha o1 [K04534]
* GNAQ (2776): G protein subunit alpha q [K04634]
* GNAS (2778): GNAS complex locus [K04632]
* GNB1 (2782): G protein subunit beta 1 [K04536]
* GNB2 (2783): G protein subunit beta 2 [K04537]
* GNB3 (2784): G protein subunit beta 3 [K07825]
* GNG3 (2785): G protein subunit gamma 3 [K04540]
* GNG4 (2786): G protein subunit gamma 4 [K04541]
* GNG5 (2787): G protein subunit gamma 5 [K04542]
* GNG7 (2788): G protein subunit gamma 7 [K04543]
* GNG10 (2790): G protein subunit gamma 10 [K04545]
* GNG11 (2791): G protein subunit gamma 11 [K04546]
* GNGT1 (2792): G protein subunit gamma transducin 1 [K04548]
* GNGT2 (2793): G protein subunit gamma transducin 2 [K04549]
* GRB2 (2885): growth factor receptor bound protein 2 [K04364]
* TBK1 (29110): TANK binding kinase 1 [K05410; EC 2.7.11.10]
* PDIA3 (2923): protein disulfide isomerase family A member 3 [K08056; EC 5.3.4.1]
* GSK3B (2932): glycogen synthase kinase 3 beta [K03083; EC 2.7.11.26]
* HLA-A (3105): major histocompatibility complex, class I, A [K06751]
* HLA-B (3106): major histocompatibility complex, class I, B [K06751]
* HLA-C (3107): major histocompatibility complex, class I, C [K06751]
* HLA-E (3133): major histocompatibility complex, class I, E [K06751]
* HLA-F (3134): major histocompatibility complex, class I, F [K06751]
* HLA-G (3135): major histocompatibility complex, class I, G [K06751]
* HRAS (3265): HRas proto-oncogene, GTPase [K02833]
* STING1 (340061): stimulator of interferon response cGAMP interactor 1 [K12654]
* IFNA1 (3439): interferon alpha 1 [K05414]
* IFNA2 (3440): interferon alpha 2 [K05414]
* IFNA4 (3441): interferon alpha 4 [K05414]
* IFNA5 (3442): interferon alpha 5 [K05414]
* IFNA6 (3443): interferon alpha 6 [K05414]
* IFNA7 (3444): interferon alpha 7 [K05414]
* IFNA8 (3445): interferon alpha 8 [K05414]
* IFNA10 (3446): interferon alpha 10 [K05414]
* IFNA13 (3447): interferon alpha 13 [K05414]
* IFNA14 (3448): interferon alpha 14 [K05414]
* IFNA16 (3449): interferon alpha 16 [K05414]
* IFNA17 (3451): interferon alpha 17 [K05414]
* IFNA21 (3452): interferon alpha 21 [K05414]
* IFNB1 (3456): interferon beta 1 [K05415]
* FAS (355): Fas cell surface death receptor [K04390]
* IKBKB (3551): inhibitor of nuclear factor kappa B kinase subunit beta [K07209; EC 2.7.11.10]
* IL1B (3553): interleukin 1 beta [K04519]
* IL1R1 (3554): interleukin 1 receptor type 1 [K04386]
* FASLG (356): Fas ligand [K04389]
* IL6 (3569): interleukin 6 [K05405]
* IL6R (3570): interleukin 6 receptor [K05055]
* CXCL8 (3576): C-X-C motif chemokine ligand 8 [K10030]
* CXCR2 (3579): C-X-C motif chemokine receptor 2 [K05050]
* IL10RA (3587): interleukin 10 receptor subunit alpha [K05134]
* IL10RB (3588): interleukin 10 receptor subunit beta [K05135]
* IRF3 (3661): interferon regulatory factor 3 [K05411]
* ITGAV (3685): integrin subunit alpha V [K06487]
* ITGB3 (3690): integrin subunit beta 3 [K06493]
* ITPR1 (3708): inositol 1,4,5-trisphosphate receptor type 1 [K04958]
* ITPR2 (3709): inositol 1,4,5-trisphosphate receptor type 2 [K04959]
* ITPR3 (3710): inositol 1,4,5-trisphosphate receptor type 3 [K04960]
* JAK1 (3716): Janus kinase 1 [K11217; EC 2.7.10.2]
* KRAS (3845): KRAS proto-oncogene, GTPase [K07827]
* RHOA (387): ras homolog family member A [K04513]
* CCL4L1 (388372): C-C motif chemokine ligand 4 like 1 [K12964]
* CCL3L3 (414062): C-C motif chemokine ligand 3 like 3 [K05408]
* MDM2 (4193): MDM2 proto-oncogene [K06643; EC 2.3.2.27]
* MYC (4609): MYC proto-oncogene, bHLH transcription factor [K04377]
* ATF4 (468): activating transcription factor 4 [K04374]
* NFATC1 (4772): nuclear factor of activated T cells 1 [K04446]
* NFATC2 (4773): nuclear factor of activated T cells 2 [K04446, K17332]
* NFATC3 (4775): nuclear factor of activated T cells 3 [K04446, K17333]
* NFATC4 (4776): nuclear factor of activated T cells 4 [K04446, K17334]
* NFKB1 (4790): nuclear factor kappa B subunit 1 [K02580]
* NFKBIA (4792): NFKB inhibitor alpha [K04734]
* NRAS (4893): NRAS proto-oncogene, GTPase [K07828]
* PDGFRA (5156): platelet derived growth factor receptor alpha [K04363; EC 2.7.10.1]
* GNG13 (51764): G protein subunit gamma 13 [K04547]
* CALML5 (51806): calmodulin like 5 [K02183]
* PIK3CA (5290): phosphatidylinositol-4,5-bisphosphate 3-kinase catalytic subunit alpha [K00922; EC 2.7.1.153]
* PIK3CB (5291): phosphatidylinositol-4,5-bisphosphate 3-kinase catalytic subunit beta [K00922; EC 2.7.1.153]
* PIK3CD (5293): phosphatidylinositol-4,5-bisphosphate 3-kinase catalytic subunit delta [K00922; EC 2.7.1.153]
* PIK3R1 (5295): phosphoinositide-3-kinase regulatory subunit 1 [K02649]
* PIK3R2 (5296): phosphoinositide-3-kinase regulatory subunit 2 [K02649]
* PLCB2 (5330): phospholipase C beta 2 [K05858; EC 3.1.4.11]
* PLCB3 (5331): phospholipase C beta 3 [K05858; EC 3.1.4.11]
* PLCB4 (5332): phospholipase C beta 4 [K05858; EC 3.1.4.11]
* CYCS (54205): cytochrome c, somatic [K08738]
* GNG2 (54331): G protein subunit gamma 2 [K07826]
* TAPBPL (55080): TAP binding protein like [K28445]
* PPP3CA (5530): protein phosphatase 3 catalytic subunit alpha [K04348; EC 3.1.3.16]
* PPP3CB (5532): protein phosphatase 3 catalytic subunit beta [K04348; EC 3.1.3.16]
* PPP3CC (5533): protein phosphatase 3 catalytic subunit gamma [K04348; EC 3.1.3.16]
* PPP3R1 (5534): protein phosphatase 3 regulatory subunit B, alpha [K06268]
* PPP3R2 (5535): protein phosphatase 3 regulatory subunit B, beta [K06268]
* PRKACA (5566): protein kinase cAMP-activated catalytic subunit alpha [K04345; EC 2.7.11.11]
* PRKACB (5567): protein kinase cAMP-activated catalytic subunit beta [K04345; EC 2.7.11.11]
* PRKACG (5568): protein kinase cAMP-activated catalytic subunit gamma [K04345; EC 2.7.11.11]
* PRKCA (5578): protein kinase C alpha [K02677; EC 2.7.11.13]
* PRKCB (5579): protein kinase C beta [K02677, K19662; EC 2.7.11.13, 2.7.11.13]
* PRKCG (5582): protein kinase C gamma [K02677, K19663; EC 2.7.11.13, 2.7.11.13]
* MAPK1 (5594): mitogen-activated protein kinase 1 [K04371; EC 2.7.11.24]
* MAPK3 (5595): mitogen-activated protein kinase 3 [K04371; EC 2.7.11.24]
* GNG12 (55970): G protein subunit gamma 12 [K04347]
* MAPK11 (5600): mitogen-activated protein kinase 11 [K04441; EC 2.7.11.24]
* MAPK13 (5603): mitogen-activated protein kinase 13 [K04441; EC 2.7.11.24]
* MAP2K1 (5604): mitogen-activated protein kinase kinase 1 [K04368; EC 2.7.12.2]
* MAP2K2 (5605): mitogen-activated protein kinase kinase 2 [K04369; EC 2.7.12.2]
* MAP2K6 (5608): mitogen-activated protein kinase kinase 6 [K04433; EC 2.7.12.2]
* B2M (567): beta-2-microglobulin [K08055]
* PTGER1 (5731): prostaglandin E receptor 1 [K04258]
* PTGER2 (5732): prostaglandin E receptor 2 [K04259]
* PTGER3 (5733): prostaglandin E receptor 3 [K04260]
* PTGER4 (5734): prostaglandin E receptor 4 [K04261]
* PTGS2 (5743): prostaglandin-endoperoxide synthase 2 [K11987; EC 1.14.99.1]
* PTK2 (5747): protein tyrosine kinase 2 [K05725; EC 2.7.10.2]
* BAK1 (578): BCL2 antagonist/killer 1 [K14021]
* BAX (581): BCL2 associated X, apoptosis regulator [K02159]
* PXN (5829): paxillin [K05760]
* RAC1 (5879): Rac family small GTPase 1 [K04392]
* RAC2 (5880): Rac family small GTPase 2 [K07860]
* RAC3 (5881): Rac family small GTPase 3 [K07861]
* RAF1 (5894): Raf-1 proto-oncogene, serine/threonine kinase [K04366; EC 2.7.11.1]
* RB1 (5925): RB transcriptional corepressor 1 [K06618]
* GNB4 (59345): G protein subunit beta 4 [K04538]
* CCND1 (595): cyclin D1 [K04503]
* RELA (5970): RELA proto-oncogene, NF-kB subunit [K04735]
* RHEB (6009): Ras homolog, mTORC1 binding [K07208]
* ROCK1 (6093): Rho associated coiled-coil containing protein kinase 1 [K04514; EC 2.7.11.39]
* RPS6KB1 (6198): ribosomal protein S6 kinase B1 [K04688; EC 2.7.11.1]
* RPS6KB2 (6199): ribosomal protein S6 kinase B2 [K04688; EC 2.7.11.1]
* MAPK12 (6300): mitogen-activated protein kinase 12 [K04441; EC 2.7.11.24]
* CCL2 (6347): C-C motif chemokine ligand 2 [K14624]
* CCL3 (6348): C-C motif chemokine ligand 3 [K05408]
* CCL3L1 (6349): C-C motif chemokine ligand 3 like 1 [K05408]
* CCL4 (6351): C-C motif chemokine ligand 4 [K12964]
* CCL5 (6352): C-C motif chemokine ligand 5 [K12499]
* BID (637): BH3 interacting domain death agonist [K04726]
* CX3CL1 (6376): C-X3-C motif chemokine ligand 1 [K05508]
* CXCL12 (6387): C-X-C motif chemokine ligand 12 [K10031]
* CREB3L2 (64764): cAMP responsive element binding protein 3 like 2 [K09048]
* SOS1 (6654): SOS Ras/Rac guanine nucleotide exchange factor 1 [K03099]
* SOS2 (6655): SOS Ras/Rho guanine nucleotide exchange factor 2 [K03099]
* SP1 (6667): Sp1 transcription factor [K04684]
* SRC (6714): SRC proto-oncogene, non-receptor tyrosine kinase [K05704; EC 2.7.10.2]
* STAT3 (6774): signal transducer and activator of transcription 3 [K04692]
* TAP1 (6890): transporter 1, ATP binding cassette subfamily B member [K05653; EC 7.4.2.14]
* TAP2 (6891): transporter 2, ATP binding cassette subfamily B member [K05654; EC 7.4.2.14]
* TAPBP (6892): TAP binding protein [K08058]
* TNF (7124): tumor necrosis factor [K03156]
* TNFRSF1A (7132): TNF receptor superfamily member 1A [K03158]
* TP53 (7157): tumor protein p53 [K04451]
* TRAF2 (7186): TNF receptor associated factor 2 [K03173; EC 2.3.2.27]
* TRAF5 (7188): TNF receptor associated factor 5 [K09849]
* TSC1 (7248): TSC complex subunit 1 [K07206]
* TSC2 (7249): TSC complex subunit 2 [K07207]
* VEGFA (7422): vascular endothelial growth factor A [K05448]
* CXCR4 (7852): C-X-C motif chemokine receptor 4 [K04189]
* CALM1 (801): calmodulin 1 [K02183]
* CALM2 (805): calmodulin 2 [K02183]
* CALM3 (808): calmodulin 3 [K02183]
* CALML3 (810): calmodulin like 3 [K02183]
* CALR (811): calreticulin [K08057]
* CASP3 (836): caspase 3 [K02187; EC 3.4.22.56]
* CASP8 (841): caspase 8 [K04398; EC 3.4.22.61]
* CASP9 (842): caspase 9 [K04399; EC 3.4.22.62]
* CREB3L3 (84699): cAMP responsive element binding protein 3 like 3 [K09048]
* PIK3R3 (8503): phosphoinositide-3-kinase regulatory subunit 3 [K02649]
* IKBKG (8517): inhibitor of nuclear factor kappa B kinase regulatory subunit gamma [K07210]
* TRADD (8717): TNFRSF1A associated via death domain [K03171]
* RIPK1 (8737): receptor interacting serine/threonine kinase 1 [K02861; EC 2.7.11.1]
* FADD (8772): Fas associated via death domain [K02373]
* CREB3L1 (90993): cAMP responsive element binding protein 3 like 1 [K09048]
* ARHGEF1 (9138): Rho guanine nucleotide exchange factor 1 [K12330]
* CALML4 (91860): calmodulin like 4 [K02183]
* GNG8 (94235): G protein subunit gamma 8 [K04544]
* ROCK2 (9475): Rho associated coiled-coil containing protein kinase 2 [K04514, K17388; EC 2.7.11.39, 2.7.11.39]
* CCL4L2 (9560): C-C motif chemokine ligand 4 like 2 [K12964]
* BCAR1 (9564): BCAR1 scaffold protein, Cas family member [K05726]
* CREB5 (9586): cAMP responsive element binding protein 5 [K09047]
* ARHGEF11 (9826): Rho guanine nucleotide exchange factor 11 [K12331]

## Compounds on the reference map, across all species
Calcium cation; Diacylglycerol; Prostaglandin E2; D-myo-Inositol 1,4,5-trisphosphate; Phosphatidylinositol-3,4,5-trisphosphate; Cyclic GMP-AMP

## Network elements
* HCMV gB to PDGFR-PI3K signaling pathway (N00385): UL55 -> PDGFRA
* HCMV gB to PDGFR-RAS-ERK signaling pathway (N00386): UL55 -> PDGFR -> GRB2 -> SOS -> RAS -> RAF -> MEK -> ERK
* HCMV IE1-72/IE2-86 to PI3K signaling pathway (N00387): (IE1-72,IE2-86) -> PI3K
* HCMV UL38 to MTOR signaling pathway (N00388): UL38 -| (TSC1+TSC2)
* HCMV IE1-72 to transcription (N00389): IE1-72 => NFKB
* HCMV gB to EGFR-PI3K-NFKB signaling pathway (N00391): UL55 -> EGFR
* HCMV gB to EGFR-RAS-ERK signaling pathway (N00392): UL55 -> EGFR
* HCMV gH to ITGA/B-RhoA signaling pathway (N00394): UL75 -> (ITGAV+ITGB3) -> SRC -> RAC -| RHOA
* HCMV UL82 to cGAS-STING signaling pathway (N00396): UL82 -| STING1
* HCMV UL26 to NFKB signaling pathway (N00397): UL26 -| IKK
* HCMV IE2-86 to TNF-NFKB signaling pathway (N00398): IE2-86 -| NFKB
* HCMV US28 to GNB/G-PI3K-NFKB signaling pathway (N00400): US28 -> GNB/G
* HCMV US28 to GNAQ-PLCB/G-calcineurin signaling pathway (N00402): US28 -> GNAQ
* HCMV US28 to GNAI-AC-PKA signaling pathway (N00404): US28 -> (GNAI,GNAO)
* HCMV US28 to GNA12/13-Rho signaling pathway (N00406): (CCL2/3/4/5,CX3CL1) -> US28 -> GNA12/13
* HCMV UL33 to GNAQ-PLCB/G-calcineurin signaling pathway (N00407): UL33 -> (GNAQ,GNA11)
* HCMV UL33 to GNB/G-Rho signaling pathway (N00409): UL33 -> GNB/G
* HCMV UL33 to GNAS-AC-PKA signaling pathway (N00411): UL33 -> GNAS
* HCMV UL33 to GNAI-AC-PKA signaling pathway (N00412): UL33 -> (GNAI,GNAO)
* HCMV US27 to CXCR4-GNB/G-PLCB-PKC signaling pathway (N00414): US27 -> Ca2+ -> PKC
* HCMV vIL10 to IL10-JAK-STAT signaling pathway (N00416): vIL10 -> IL10R -> JAK1 -> STAT3
* HCMV US6 to antigen processing and presentation by MHC class I molecules (N00417): US6 -| TAP1/2
* HCMV US2/11 to antigen processing and presentation by MHC class I molecules (N00418): (US2,US11) -| MHCI
* HCMV US3/10 to antigen processing and presentation by MHC class I molecules (N00419): (US3,US10) -| MHCI
* HCMV IE2-86 to p21-cell cycle G1/S (N00420): IE2-86 -| TP53
* HCMV IE2-86 to p21-cell cycle G1/S (N00421): IE2-86 -| CDKN1A
* HCMV IE2-86 to cell cycle G1/S (N00422): IE2-86 -> RB1 // E2F
* HCMV IE1-72 to cell cycle G1/S (N00423): IE1-72 -> RB1 // E2F
* HCMV pp71 to cell cycle G1/S (N00424): UL82 -> RB1 // E2F
* HCMV UL36 to crosstalk between extrinsic and intrinsic apoptotic pathways (N00425): UL36 -| CASP8
* HCMV UL37x1 to crosstalk between extrinsic and intrinsic apoptotic pathways (N00426): UL37x1 -| BAX
* HCMV vCXCL to CXCR-GNB/G-PI3K-AKT signaling pathway (N00427): vCXCL1 -> CXCR2
* HCMV UL22A to CCR5-GNB/G-PLCB/G-PKC signaling pathway (N00429): UL22A -| CCL5

## Diseases
* Cytomegalovirus infection; CMV infection (H00368)

## Related pathways
* Arachidonic acid metabolism; Proteasome; MAPK signaling pathway; NF-kappa B signaling pathway; Cell cycle; mTOR signaling pathway; PI3K-Akt signaling pathway; Apoptosis; Antigen processing and presentation; Cytosolic DNA-sensing pathway; JAK-STAT signaling pathway; TNF signaling pathway; Regulation of actin cytoskeleton

## References
* Michaelis M et al. The story of human cytomegalovirus and cancer: increasing evidence and open questions. Neoplasia 11:1-9 (2009) doi:10.1593/neo.81178
* Roy S and Arav-Boger R. New cell-signaling pathways for controlling cytomegalovirus replication. Am J Transplant 14:1249-58 (2014) doi:10.1111/ajt.12725
* Cinatl J et al. Molecular mechanisms of the modulatory effects of HCMV infection in tumor cell biology. Trends Mol Med 10:19-23 (2004) doi:10.1016/j.molmed.2003.11.002
* Evers DL et al. Cellular stress and signal transduction responses to human cytomegalovirus infection. Microbes Infect 6:1084-93 (2004) doi:10.1016/j.micinf.2004.05.026
* Murray MJ et al. Navigating the Host Cell Response during Entry into Sites of Latent Cytomegalovirus Infection. Pathogens 7:30 (2018) doi:10.3390/pathogens7010030
* Campadelli-Fiume G et al. Integrins as Herpesvirus Receptors and Mediators of the Host Signalosome. Annu Rev Virol 3:215-236 (2016) doi:10.1146/annurev-virology-110615-035618
* Fu YZ et al. Human Cytomegalovirus Tegument Protein UL82 Inhibits STING-Mediated Signaling to Evade Antiviral Immunity. Cell Host Microbe 21:231-243 (2017) doi:10.1016/j.chom.2017.01.001
* Hancock MH and Nelson JA. Modulation of the NFkappab Signalling Pathway by Human Cytomegalovirus. Virology (Hyderabad) 1:104 (2017)
* Rahman MM and McFadden G. Modulation of NF-kappaB signalling by microbial pathogens. Nat Rev Microbiol 9:291-306 (2011) doi:10.1038/nrmicro2539
* Zhang J et al. Hijacking GPCRs by viral pathogens and tumor. Biochem Pharmacol 114:69-81 (2016) doi:10.1016/j.bcp.2016.03.021
* Lee S et al. US28, a Virally-Encoded GPCR as an Antiviral Target for Human Cytomegalovirus Infection. Biomol Ther (Seoul) 25:69-79 (2017) doi:10.4062/biomolther.2016.208
* Langemeijer EV et al. Constitutive beta-catenin signaling by the viral chemokine receptor US28. PLoS One 7:e48935 (2012) doi:10.1371/journal.pone.0048935
* Couty JP and Gershengorn MC. G-protein-coupled receptors encoded by human herpesviruses. Trends Pharmacol Sci 26:405-11 (2005) doi:10.1016/j.tips.2005.06.004
* Fiallos E et al. Human cytomegalovirus gene expression in long-term infected glioma stem cells. PLoS One 9:e116178 (2014) doi:10.1371/journal.pone.0116178
* Vischer HF et al. Herpesvirus-encoded GPCRs: neglected players in inflammatory and proliferative diseases? Nat Rev Drug Discov 13:123-39 (2014) doi:10.1038/nrd4189
* Slinger E et al. Herpesvirus-encoded GPCRs rewire cellular signaling. Mol Cell Endocrinol 331:179-84 (2011) doi:10.1016/j.mce.2010.04.007
* Murphy PM. Viral exploitation and subversion of the immune system through chemokine mimicry. Nat Immunol 2:116-22 (2001) doi:10.1038/84214
* Vischer HF et al. HCMV-encoded G-protein-coupled receptors as constitutively active modulators of cellular signaling networks. Trends Pharmacol Sci 27:56-63 (2006) doi:10.1016/j.tips.2005.11.006
* de Munnik SM et al. Modulation of cellular signaling by herpesvirus-encoded G protein-coupled receptors. Front Pharmacol 6:40 (2015) doi:10.3389/fphar.2015.00040
* Michelson S. Consequences of human cytomegalovirus mimicry. Hum Immunol 65:465-75 (2004) doi:10.1016/j.humimm.2004.02.002
* Tu CC et al. Human Cytomegalovirus UL111A and US27 Gene Products Enhance the CXCL12/CXCR4 Signaling Axis via Distinct Mechanisms. J Virol 92:e01981-17 (2018) doi:10.1128/JVI.01981-17
* Busillo JM and Benovic JL. Regulation of CXCR4 signaling. Biochim Biophys Acta 1768:952-63 (2007) doi:10.1016/j.bbamem.2006.11.002
* Noriega V et al. Diverse immune evasion strategies by human cytomegalovirus. Immunol Res 54:140-51 (2012) doi:10.1007/s12026-012-8304-8
* Loureiro J and Ploegh HL. Antigen presentation and the ubiquitin-proteasome system in host-pathogen interactions. Adv Immunol 92:225-305 (2006) doi:10.1016/S0065-2776(06)92006-9
* Fortunato EA et al. Exploitation of cellular signaling and regulatory pathways by human cytomegalovirus. Trends Microbiol 8:111-9 (2000) doi:10.1016/S0966-842X(00)01699-1
* Cinatl J Jr et al. Role of tumor cell immune escape mechanisms in cytomegalovirus-mediated oncomodulation. Med Res Rev 25:167-85 (2005) doi:10.1002/med.20018
* Cinatl J Jr et al. Oncomodulatory signals by regulatory proteins encoded by human cytomegalovirus: a novel role for viral infection in tumor progression. FEMS Microbiol Rev 28:59-77 (2004) doi:10.1016/j.femsre.2003.07.005
* Castillo JP and Kowalik TF. Human cytomegalovirus immediate early proteins and cell growth control. Gene 290:19-34 (2002) doi:10.1016/S0378-1119(02)00566-8
* Kalejta RF. Human cytomegalovirus pp71: a new viral tool to probe the mechanisms of cell cycle progression and oncogenesis controlled by the retinoblastoma family of tumor suppressors. J Cell Biochem 93:37-45 (2004) doi:10.1002/jcb.20177
* Brune W. Inhibition of programmed cell death by cytomegaloviruses. Virus Res 157:144-50 (2011) doi:10.1016/j.virusres.2010.10.012
* Brune W and Andoniou CE. Die Another Day: Inhibition of Cell Death Pathways by Cytomegalovirus. Viruses 9:249 (2017) doi:10.3390/v9090249
* Yamin R et al. HCMV vCXCL1 Binds Several Chemokine Receptors and Preferentially Attracts Neutrophils over NK Cells by Interacting with CXCR2. Cell Rep 15:1542-1553 (2016) doi:10.1016/j.celrep.2016.04.042
* Wang X et al. Sulfation of the Human Cytomegalovirus Protein UL22A Enhances Binding to the Chemokine RANTES. Angew Chem Int Ed Engl 56:8490-8494 (2017) doi:10.1002/anie.201703059
